Organism: Escherichia coli K-12 MG1655
Location: Cell inner membrane; Multi-pass membrane protein
General function: Involved in lipopolysaccharide-transporting ATPase acti
Specific function: Part of the ABC transporter complex lptBFG involved in the translocation of lipopolysaccharide (LPS) from the inner membrane to the outer membrane

Reactions
Adenosine triphosphate + Water + (enterobacterial common antigen)x4 core oligosaccharide lipid A => ADP + Hydrogen ion + Phosphate + (enterobacterial common antigen)x4 core oligosaccharide lipid A
Adenosine triphosphate + Water + (O16 antigen)x4 core oligosaccharide lipid A => ADP + Hydrogen ion + Phosphate + (O16 antigen)x4 core oligosaccharide lipid A
Adenosine triphosphate + Water + cold adapted KDO(2)-lipid (A) => ADP + Hydrogen ion + Phosphate + cold adapted KDO(2)-lipid (A)
Adenosine triphosphate + Water + core oligosaccharide lipid A => ADP + Hydrogen ion + Phosphate + core oligosaccharide lipid A
Adenosine triphosphate + Water + core oligosaccharide lipid A diphosphate => ADP + Hydrogen ion + Phosphate + core oligosaccharide lipid A diphosphate
Adenosine triphosphate + core oligosaccharide lipid A + Water => ADP + Hydrogen ion + Phosphate + core oligosaccharide lipid A

Metabolites
4-Amino-4-deoxy-L-arabinose modified core oligosaccharide lipid A; Adenosine triphosphate; ADP; Hydrogen ion; KDO(2)-lipid IV(A); KDO2-Lipid A; LPS (1-O-antigen); LPS (4-O-antigen); Phosphate; Phosphoethanolamine KDO(2)-lipid (A); Ra-LPS; Water

Gene Ontology
Component: cell part; integral to membrane; intrinsic to membrane; membrane part

References
PMID 9278503, PMID 7610040, PMID 15919996, PMID 16738553, PMID 18375759

Protein: Lipopolysaccharide export system permease protein lptF (lptF, b4261, UniProt P0AF98)